Arylsulfatase A (gene ARSA, UniProt Q08DD1, BMDBP00081)

Organism: Bos taurus
Type: enzyme
EC: 3.1.6.8
General function: Inorganic ion transport and metabolism
Specific function: Hydrolyzes cerebroside sulfate.

Pathways
Androgen and Estrogen Metabolism (SMP0087251); Sphingolipid Metabolism (SMP0087244)

Associated metabolites
3-O-Sulfogalactosylceramide (d18:1/24:0); Calcium; Sulfate; 3-O-Sulfogalactosylceramide (d18:1/12:0); 3-O-Sulfogalactosylceramide (d18:1/14:0); 3-O-Sulfogalactosylceramide (d18:1/16:0); 3-O-Sulfogalactosylceramide (d18:1/18:0); 3-O-Sulfogalactosylceramide (d18:1/20:0); 3-O-Sulfogalactosylceramide (d18:1/22:0); 3-O-Sulfogalactosylceramide (d18:1/18:1(9Z)); 3-O-Sulfogalactosylceramide (d18:1/24:1(15Z)); 3-O-Sulfogalactosylceramide (d18:1/26:1(17Z))